Ortholog: pancreatic elastase II
KEGG ortholog K01346
Symbol: CELA2
EC: 3.4.21.71

[Pathways]
- Pancreatic secretion (map04972)
- Protein digestion and absorption (map04974)

[Diseases]
- Abdominal obesity-metabolic syndrome (H02384)

[Functional classification]
- KEGG Orthology (KO) > Brite Hierarchies > Protein families: metabolism > Peptidases and inhibitors
- Enzymes > 3. Hydrolases > 3.4  Acting on peptide bonds (peptidases) > 3.4.21  Serine endopeptidases > 3.4.21.71  pancreatic elastase II
- Peptidases and inhibitors > Serine peptidases > Family S1: chymotrypsin family

[Genes in model organisms]
- Homo sapiens (human): CELA2B, CELA2A
- Mus musculus (house mouse): Cela2a
- Rattus norvegicus (rat): Cela2a
- Danio rerio (zebrafish): ela2l, ela2, zgc:112285

[References]
- Whitcomb DC and Lowe ME. Human pancreatic digestive enzymes. Dig Dis Sci 52:1-17 (2007) doi:10.1007/s10620-006-9589-z
- Fletcher TS et al. Primary structure of human pancreatic elastase 2 determined by sequence analysis of the cloned mRNA. Biochemistry 26:7256-61 (1987) PMID:3427074
